Possible Homo sapiens genes, matched automatically to the figure's text: PTGIS, MYD88, IRAK4, IRAK1, TRAF6, YWHAB

Caption: Comprehensive interaction of plenty proteins in signaling pathways inhibited by FX exposure. The protein PSME1 is one of the main regulators of IL-1, in response to which, in turn, the expression of PTGIS is enhanced. The interaction of IL-1 with its single receptor IL1R causes the dissociation of IRAK1 and IRAK4 from the complex with Myd88 and the assembling of a molecular complex with IL-1. This complex, in turn, activates TRAF6, which starts the process of its autoubiquitination. Being in such modified form, TRAF6 interacts with TAK1, which has to be already activated by the TGF-β factor. After interaction and activation, TAK1 is bound to a complex of TAK2 and TAK3 subunits and such molecular machinery enhances the expression of the NF-κB inhibitors, like IKK2 and IKKB. On the other hand, PSME1 is a regulator of the Raf-MAPK pathway where IL-1 interacts with Ras surface receptors and, thus, activates its cytoplasmic GEF domain. Activated RAF with GTP can interfere with the YWHAB dimer, and the PHB factor initiates their rearrangement and further heterodimerization, which is the starting point for triggering the MAPK/MAPK2 signaling pathway.
Paper: MAPK and Notch-Mediated Effects of Meso-Xanthin F199 Compounds on Proliferative Activity and Apoptosis of Human Melanocytes in Three-Dimensional Culture. Irina N. Saburina, et al. Biomed Res Int. 2021;2021:8463161. PMC8315846, F6
Pathway figure: MAPK and Notch-Mediated Effects of Meso-Xanthin F199 Compounds on Proliferative Activity and Apoptosis of Human Melanocytes in Three-Dimensional Culture
